MNXR171656: reaction in the MetaNetX namespace

Reaction: H(+) + O2 + NADPH + a tetracycline = NADP(+) + an 11a-hydroxytetracycline + H2O
Mass and charge balanced.

The same reaction in each source database:
- Rhea 61444: a tetracycline + NADPH + O2 + H(+) = an 11a-hydroxytetracycline + NADP(+) + H2O
